# Transmembrane and ubiquitin-like domain-containing protein 1 (gene TMUB1, UniProt Q9BVT8, HMDBP13608); also called Dendritic cell-derived ubiquitin-like protein, Hepatocyte odd protein shuttling protein, Ubiquitin-like protein SB144, DULP

Organism: Homo sapiens
Specific function: Involved in sterol-regulated ubiquitination and degradation of HMG-CoA reductase HMGCR (PubMed:21343306). Involved in positive regulation of AMPA-selective glutamate receptor GRIA2 recycling to the cell surface (By similarity). Acts as negative regulator of hepatocyte growth during regeneration (By similarity).May contribute to the regulation of translation during cell-cycle progression. May contribute to the regulation of cell proliferation (By similarity). May be involved in centrosome assembly. Modulates stabilization and nucleolar localization of tumor suppressor CDKN2A and enhances association between CDKN2A and NPM1 (By similarity).
Domains: ubiquitin (PF00240)

## Associated metabolites
HMG-CoA

## Gene Ontology
Biological process: ER-associated protein catabolic process
Cellular component: recycling endosome; microtubule organizing center; nucleolus; postsynaptic membrane; integral to membrane

## References
PMID 14702039, PMID 15489334, PMID 18669648, PMID 18691976, PMID 12975309, PMID 12853948, PMID 20068231, PMID 23186163, PMID 16014383, PMID 19254477, PMID 21343306, PMID 24240191